Data on one enzyme class from the literature (BRENDA)
Natural substrates and products in Archaeoglobus fulgidus: NADH + H+ + O2 -> NAD+ + H2O2 (the enzyme may be involved in electron transfer reactions resulting in sulfate respiration) [Reed 2001]
Substrates and products in Archaeoglobus fulgidus: NADH + H+ + O2 -> NAD+ + H2O2 (the enzyme predominantly produces H2O2. No activity with NADPH. The enzyme also shows activity with 2,6-dichloroindophenol, ferricyanide, menadione, and 2,3-dimethyl-1,4-naphthoquinone) [Kengen 2003]; NADH + H+ + O2 -> NAD+ + H2O2 (the enzyme predominantly produces H2O2. No activity with NADPH. The enzyme also shows activity with 2,6-dichloroindophenol, ferricyanide, menadione, and 2,3-dimethyl-1,4-naphthoquinone. Very low activity with cytochrome c) [Kengen 2003]; the enzyme shows diaphorase activity in the presence of electron acceptors such as tetrazolium and cytochrome c [Reed 2001]; NADH + H+ + O2 -> NAD+ + H2O2 (no activity with beta-NADPH) [Reed 2001]
Cofactors in Archaeoglobus fulgidus: NADH (no activity with NADPH) [Kengen 2003]; FAD (required for activity. 1.1 mol of FAD per mol of enzyme. The FAD cofactor is associated noncovalently with the protein) [Reed 2001]
Metals and ions in Archaeoglobus fulgidus: divalent cations are not required for activity [Kengen 2003]; CuCl2 (10 mM, 3-4fold stimulation) [Reed 2001]; K3Fe(CN)6 (10 mM, 3-4fold stimulation) [Reed 2001]
Activators (+) in Archaeoglobus fulgidus: 2-mercaptoethanol (2 mM, stimulates up to 2fold) [Kengen 2003]; dithiothreitol (2 mM, stimulates up to 2fold) [Kengen 2003]; FAD (flavoprotein, addition of 0.06 mM results in 3.7fold stimulation) [Kengen 2003]; FAD (flavoprotein, Addition of 0.06 mM results in about 2.5fold stimulation) [Kengen 2003]; CHAPS (0.2-0.5%, increases activity about twofold) [Reed 2001]; n-dodecyl beta-D-maltoside (0.5%, increases activity about twofold) [Reed 2001]; Triton X-100 (0.1-0.5%, increases activity about twofold) [Reed 2001]; Tween 20 (1.25%, increases activity about twofold) [Reed 2001]
Inhibitors (-) in Archaeoglobus fulgidus: dithiothreitol (2 mM, rapid decrease in activity to less than 10% of the activity) [Kengen 2003]; CaCl2 (10 mM, slightly increases activity) [Reed 2001]; Cd(CH3CH2COO-)2 (10 mM, slightly increases activity) [Reed 2001]; CoCl2 (10 mM, slightly increases activity) [Reed 2001]; EGTA (10 mM, slightly increases activity) [Reed 2001]; MnCl2 (10 mM, slightly increases activity) [Reed 2001]; SDS (0.5%, completely inhibits the reaction) [Reed 2001]; sodium deoxycholate (0.5%, slightly decreases activity) [Reed 2001]; ZnCl2 (10 mM, slightly increases activity) [Reed 2001]
KM in Archaeoglobus fulgidus: 0.011 mM for NADH (pH 7.0, 70°C) [Kengen 2003]; 0.06 mM for O2 (pH 7.0, 80°C) [Kengen 2003]; 0.13 mM for NADH (pH 7.0, 80°C) [Kengen 2003]; 2.9 mM for O2 (pH 7.0, 70°C) [Kengen 2003]; 0.0031 mM for NADH (pH 6.6, 55°C) [Reed 2001]
Specific activity in Archaeoglobus fulgidus: 4.05 µmol/min/mg (pH 8.0, 80°C) [Kengen 2003]; 5.81 µmol/min/mg (pH 8.0, 80°C) [Kengen 2003]; 1.3 µmol/min/mg (pH 6.6, 55°C) [Reed 2001]
Function in Archaeoglobus fulgidus: physiological function (the fact that the expression of the Nox enzymes is not regulated suggests that they have some fundamental metabolic role, and not an occasional role during oxygen stress) [Kengen 2003]; physiological function (the enzyme may be involved in electron transfer reactions resulting in sulfate respiration) [Reed 2001]
Expression in Archaeoglobus fulgidus: expressed constitutively under strictly anaerobic conditions. The fact that the expression of the Nox enzymes is not regulated suggests that they have some fundamental metabolic role, and not an occasional role during oxygen stress [Kengen 2003]
Subunits in Archaeoglobus fulgidus: dimer (2 * 48000, the enzyme exists as a dimer and to some extent as a tetramer, SDS-PAGE) [Kengen 2003]; dimer (2 * 68000, the enzyme exists as a monomer and to some extent as a dimer, SDS-PAGE) [Kengen 2003]; monomer (1 * 68000, the enzyme exists as a monomer and to some extent as a dimer, SDS-PAGE) [Kengen 2003]; tetramer (4 * 48000, the enzyme exists as a dimer and to some extent as a tetramer, SDS-PAGE) [Kengen 2003]; x * 47000, SDS-PAGE [Reed 2001]
Molecular weight in Archaeoglobus fulgidus: 48000 Da (2 * 48000, the enzyme exists as a dimer and to some extent as a tetramer, SDS-PAGE) [Kengen 2003]; 48000 Da (4 * 48000, the enzyme exists as a dimer and to some extent as a tetramer, SDS-PAGE) [Kengen 2003]; 68000 Da (1 * 68000, the enzyme exists as a monomer and to some extent as a dimer, SDS-PAGE) [Kengen 2003]; 68000 Da (2 * 68000, the enzyme exists as a monomer and to some extent as a dimer, SDS-PAGE) [Kengen 2003]; 70000 Da (dimeric enzyme form, gel filtration) [Kengen 2003]; 94000 Da (dimeric enzyme form, gel filtration) [Kengen 2003]; 152000 Da (tetrameric enzyme form, gel filtration) [Kengen 2003]; 178000 Da (tetrameric enzyme form, gel filtration) [Kengen 2003]; 47000 Da (x * 47000, SDS-PAGE) [Reed 2001]
pH optimum in Archaeoglobus fulgidus: 6.5 [Kengen 2003]; 7 (assay at) [Kengen 2003]; 8 [Kengen 2003]; 6.6 (assay at) [Reed 2001]; 7.6 [Reed 2001]
pH range in Archaeoglobus fulgidus: 5-8 (pH 5.0: about 50% of maximal activity, pH 8.0: about 50% of maximal activity) [Kengen 2003]; 6.5-9 (pH 6.5: about 55% of maximal activity, pH 9.0: about 55% of maximal activity) [Kengen 2003]; 4.4-8.4 (pH 4.4: about 70% of maximal activity, pH 8.4: about 90% of maximal activity) [Reed 2001]
Temperature optimum in Archaeoglobus fulgidus: 80 °C [Kengen 2003, Reed 2001]; 55 °C (assay at) [Reed 2001]
Temperature range in Archaeoglobus fulgidus: 60-90 °C (60°C: about 50% of maximal activity, 90°C: about 95% of maximal activity) [Kengen 2003]; 22-90 °C (active from room temperature to 90°C. At 50°C, the activity of the recombinant enzyme is half that at 80°C) [Reed 2001]
Thermal stability in Archaeoglobus fulgidus: 80 °C (half-life: 40 min) [Kengen 2003]; 80 °C (half-life: 40 h) [Kengen 2003]; 83 °C (pH 7.6, 40 min, the half-life of the recombinant enzyme is 12 min, the partially purified native enzyme has a half-life of 35 h) [Reed 2001]
Cloning in Archaeoglobus fulgidus: expression in Escherichia coli [Kengen 2003, Reed 2001]
Natural substrates and products in Streptococcus mutans: NADH + H+ + O2 -> NAD+ + H2O2 (Nox-1 is a protective protein against oxygen toxicity) [Poole 2000]; NADH + H+ + O2 -> NAD+ + H2O2 (Streptococcus mutans NCBI 11723 contains two distinct NADH oxidases, a H2O2-forming and a H2O-forming enzyme) [Higuchi 1993]
Substrates and products in Streptococcus mutans: NADH + H+ + O2 -> NAD+ + H2O2 (absolute specificity for NADH) [Poole 2000]; NADH + H+ + O2 -> NAD+ + H2O2 (the enzyme is highly specific for NADH, no activity with NADPH) [Higuchi 1993]
Cofactors in Streptococcus mutans: NADH [Higuchi 1994]; FAD (flavoprotein) [Poole 2000]; NADH (absolute specificity for NADH) [Poole 2000]; FAD (contains 1 mol of FAD per monomer) [Higuchi 1993]; NADH (the enzyme is highly specific for NADH, no activity with NADPH) [Higuchi 1993]
Metals and ions in Streptococcus mutans: Mg2+ (0.1 mM, 130% stimulation) [Higuchi 1993]
Activators (+) in Streptococcus mutans: dithiothreitol (1 mM, slight stimulation to 103%) [Higuchi 1993]
Inhibitors (-) in Streptococcus mutans: 4-chloromercuribenzoate (0.1 mM, 40% inhibition) [Higuchi 1993]; ascorbate (1 mM, 81% inhibition) [Higuchi 1993]; Ba2+ (0.1 mM, 86% inhibition) [Higuchi 1993]; Ca2+ (0.1 mM, about 20% inhibition) [Higuchi 1993]; Co2+ (0.1 mM, 31% inhibition) [Higuchi 1993]; Cr2+ (0.1 mM, 49% inhibition) [Higuchi 1993]; Cu2+ (0.1 mM, complete inhibition) [Higuchi 1993]; cysteine (1 mM, 54% inhibition) [Higuchi 1993]; Fe2+ (0.1 mM, 56% inhibition) [Higuchi 1993]; Hg2+ (0.1 mM, complete inhibition) [Higuchi 1993]; Mn2+ (0.1 mM, about 20% inhibition) [Higuchi 1993]; Ni2+ (0.1 mM, 73% inhibition) [Higuchi 1993]; Sn2+ (0.1 mM, complete inhibition) [Higuchi 1993]; Zn2+ (0.1 mM, 53% inhibition) [Higuchi 1993]
KM in Streptococcus mutans: 0.00153 mM for NADH (pH 7.0, 25°C) [Poole 2000]; 0.05 mM for NADH (30°C, pH not specified in the publication) [Higuchi 1993]
Specific activity in Streptococcus mutans: 37 µmol/min/mg (30°C, pH not specified in the publication) [Higuchi 1993]
Function in Streptococcus mutans: malfunction (the lack of a significant effect on deletion of the genes from Streptococcus mutans suggests the presence of additional antioxidant proteins in this bacterium) [Poole 2000]; physiological function (Nox-1 is a protective protein against oxygen toxicity) [Poole 2000]
Expression in Streptococcus mutans: up-regulated (aerobically induced) [Higuchi 1993]
Subunits in Streptococcus mutans: x * 55196, calculated from sequence [Higuchi 1994]; tetramer (4 * 56000, SDS-PAGE) [Higuchi 1993]
Molecular weight in Streptococcus mutans: 55196 Da (x * 55196, calculated from sequence) [Higuchi 1994]; 56000 Da (4 * 56000, SDS-PAGE) [Higuchi 1993]; 220000 Da (gel filtration) [Higuchi 1993]
pH optimum in Streptococcus mutans: 6 [Higuchi 1993]
pH range in Streptococcus mutans: 4.5-8 (pH 4.5: about 90% of maximal activity, pH 8.0: about 50% of maximal activity) [Higuchi 1993]
Temperature optimum in Streptococcus mutans: 45 °C [Higuchi 1993]
Temperature range in Streptococcus mutans: 30-50 °C (30°C; about 75% of maximal activity, 50°C: about 80% of maximal activity) [Higuchi 1993]
pI in Streptococcus mutans: 6.6 (isoelectric focusing) [Higuchi 1993]
pH stability in Streptococcus mutans: 5-8 (37°C, 1 h, the enzyme retains full activity at pH 7.0, but activity declines following incubation at either acidic or alkaline pH) [Higuchi 1993]
Thermal stability in Streptococcus mutans: 40 °C (pH 7.0, 1 h, enzyme retains full activity) [Higuchi 1993]; 55 °C (pH 7.0, 1 h, activity markedly decreases) [Higuchi 1993]; 60 °C (30 min, enzyme retains 5% of its activity) [Higuchi 1993]
Storage in Streptococcus mutans: -80°C, 6 months, enzyme retains full activity [Higuchi 1993]; 4°C. pH 7.0, 1 week, activity decreases by 80% [Higuchi 1993]
Cloning in Streptococcus mutans: expression of the nox-1 gene in Escherichia coli using its own promoter [Higuchi 1994]
Natural substrates and products in Brevibacterium sp.: NADH + H+ + O2 -> NAD+ + H2O2 (the enzyme is highly specific for NADH, no activity with NADPH) [Hirano 2008]
Cofactors in Brevibacterium sp.: NADH (the enzyme is highly specific for NADH, relative activity with NADPH is 2% compared to the activity with NADH) [Hirano 2008]
Activators (+) in Brevibacterium sp.: (NH4)2SO4 (250 mM, 10fold activation) [Hirano 2008]; p-chloromercuribenzoate (1 mM, 1.9fold activation) [Hirano 2008]
Inhibitors (-) in Brevibacterium sp.: AgNO3 (1 mM, 63% inhibition) [Hirano 2008]; CuCl2 (1 mM, 58% inhibition) [Hirano 2008]; HgCl2 (1 mM, 29% inhibition) [Hirano 2008]; ZnCl2 (1 mM, 61% inhibition) [Hirano 2008]
KM in Brevibacterium sp.: 0.022 mM for NADH (pH 8.8, 25°C) [Hirano 2008]
Specific activity in Brevibacterium sp.: 5.2 µmol/min/mg (pH 8.8, 25°C) [Hirano 2008]
Localisation in Brevibacterium sp.: cytoplasm [Hirano 2008]
Source tissue in Brevibacterium sp.: culture condition:2-phenylethanol-grown cell [Hirano 2008]
Subunits in Brevibacterium sp.: dimer (2 * 57000, SDS-PAGE) [Hirano 2008]
Molecular weight in Brevibacterium sp.: 57000 Da (2 * 57000, SDS-PAGE) [Hirano 2008]; 102000 Da (gel filtration) [Hirano 2008]
pH optimum in Brevibacterium sp.: 8.8 (assay at) [Hirano 2008]; 9 [Hirano 2008]
pH range in Brevibacterium sp.: 7.9-11 (pH 7.8: about 60% of maximal activity, pH 11.0: about 90% of maximal activity) [Hirano 2008]
Temperature optimum in Brevibacterium sp.: 25 °C (assay at) [Hirano 2008]; 70 °C [Hirano 2008]
Temperature range in Brevibacterium sp.: 30-70 °C (activity at 30°C is about 40% of the maximal at 70°C) [Hirano 2008]
pH stability in Brevibacterium sp.: 6-10 (1 h, stable) [Hirano 2008]
Thermal stability in Brevibacterium sp.: 70 °C (1 h, no significant loss of activity) [Hirano 2008]; 80 °C (1 h, about 30% loss of activity) [Hirano 2008]
Application in Brevibacterium sp.: synthesis (regeneration of NAD+ utilizing this enzyme made selective oxidation of mandelic acid or L-phenylalanine possible. This thermostable enzyme is expected to be applicable as a useful biocatalyst for NAD+ recycling) [Hirano 2008]
Substrates and products in Pseudothermotoga hypogea: NADH + H+ + O2 -> NAD+ + H2O2 (the enzyme is highly specific for NADH. No formation of H2O) [Yang 2005]
Cofactors in Pseudothermotoga hypogea: FAD (a flavoprotein, contains 1.8 mol of non-covalently bound FAD per mol of native enzyme) [Yang 2005]; NADH (the enzyme is highly specific for NADH) [Yang 2005]
Inhibitors (-) in Pseudothermotoga hypogea: 5,5'-dithiobis-(2-nitrobenzoate) (1 mM, 7 min, 50% loss of activity) [Yang 2005]; CuSO4 (1 mM, 1 h at 22°C, 85% remaining activity) [Yang 2005]; FeSO4 (1 mM, 1 h at 22°C, 56% remaining activity) [Yang 2005]; HgCl2 (1 mM, 1 h at 22°C, 6% remaining activity) [Yang 2005]; MgCl2 (1 mM, 1 h at 22°C, 93% remaining activity) [Yang 2005]; NiCl2 (1 mM, 1 h at 22°C, 71% remaining activity) [Yang 2005]; ZnSO4 (1 mM, 1 h at 22°C, 69% remaining activity) [Yang 2005]
KM in Pseudothermotoga hypogea: 0.0075 mM for NADH (pH 7.0, 80°C) [Yang 2005]; 0.085 mM for O2 (pH 7.0, 80°C) [Yang 2005]
Specific activity in Pseudothermotoga hypogea: 30 µmol/min/mg (pH 7.0, 80°C) [Yang 2005]
Function in Pseudothermotoga hypogea: physiological function (further investigation is required to conclude firmly if the purified NADH oxidase is part of an enzyme system that protects anaerobic Thermotoga hypogea from accidental exposure to O2) [Yang 2005]
Subunits in Pseudothermotoga hypogea: homodimer (2 * 50000, SDS-PAGE) [Yang 2005]
Molecular weight in Pseudothermotoga hypogea: 50000 Da (2 * 50000, SDS-PAGE) [Yang 2005]; 100000 Da (gel filtration) [Yang 2005]
pH optimum in Pseudothermotoga hypogea: 7 [Yang 2005]
pH range in Pseudothermotoga hypogea: 6.5-7.5 (very active in the pH-range 6.5-7.5) [Yang 2005]
Temperature optimum in Pseudothermotoga hypogea: 85 °C (above) [Yang 2005]
Thermal stability in Pseudothermotoga hypogea: 70 °C (8 h, no loss of activity) [Yang 2005]; 90 °C (100 min, 50% loss of activity) [Yang 2005]
Natural substrates and products in Thermotoga maritima: NADH + H+ + O2 -> NAD+ + H2O2 (an oxygen-removing system present in Thermotoga maritima is proposed to work in two steps: firstly by converting O2 to hydrogen peroxide by the NADH oxidase, and secondly by reducing the hydrogen peroxide to water by an NADH peroxidase or rubrerythrin or alkyl hydroperoxide reductase) [Yang 2007]
Substrates and products in Thermotoga maritima: NADH + H+ + O2 -> NAD+ + H2O2 (the enzyme is highly specific for NADH, no activity with NADPH. Highest activity using O2 as an electron acceptor. Compared to lower activities for benzyl viologen (20%) and 5,5'-dithiobis-(2-nitrobenzoic acid) (DTNB, 7%), while no activity is observed when FAD, FMN, or riboflavin is used as the electron acceptor) [Yang 2007]
Cofactors in Thermotoga maritima: FAD (flavoprotein. The enzyme contains 1.9 mol of FAD per mol native enzyme) [Yang 2007]; NADH (the enzyme is highly specific for NADH, no activity with NADPH) [Yang 2007]
Inhibitors (-) in Thermotoga maritima: CuCl2 (3 mM, 60% inhibition) [Yang 2007]; HgCl2 (3 mM, 98% inhibition) [Yang 2007]; hydrocortisone (3 mM, 5% inhibition) [Yang 2007]; Quinacrine (3 mM, 46% inhibition) [Yang 2007]; Quinine (3 mM, 23% inhibition) [Yang 2007]
KM in Thermotoga maritima: 0.042 mM for NADH (pH 7.8, 80°C) [Yang 2007]; 0.043 mM for O2 (pH 7.8, 80°C) [Yang 2007]
Specific activity in Thermotoga maritima: 144 µmol/min/mg (pH 7.0, 80°C) [Yang 2007]
Subunits in Thermotoga maritima: dimer (1 * 54000 + 1 * 46000, SDS-PAGE) [Yang 2007]
Molecular weight in Thermotoga maritima: 46000 Da (1 * 54000 + 1 * 46000, SDS-PAGE) [Yang 2007]; 54000 Da (1 * 54000 + 1 * 46000, SDS-PAGE) [Yang 2007]; 90000 Da (gel filtration) [Yang 2007]
pH optimum in Thermotoga maritima: 7 (at 80°C) [Yang 2007]
Temperature optimum in Thermotoga maritima: 80 °C [Yang 2007]
Thermal stability in Thermotoga maritima: 80 °C (t1/2: 100 min) [Yang 2007]
Oxidation stability in Thermotoga maritima: apparently, the enzyme in the cell extract is more resistant to oxygen inactivation than the purified enzyme. Purified enzyme samples exposed to air exhibit a decrease in enzyme activity. The inactivation rate of NADH oxidase activity is dependent on oxygen concentration. The times required for the loss of 50% of the enzyme activity from the purified enzyme are about 20 min and 40 min for oxygen concentrations of 20% (v/v) and 1% (v/v), respectively. However, the times required for the loss of 50% of the enzyme activity from the cell extract aree about 60 min and 360 min for oxygen concentration of 20% (v/v) and 1% (v/v), respectively [Yang 2007]
Purification in Thermotoga maritima: purified under strictly anaerobic conditions [Yang 2007]
Natural substrates and products in Pyrococcus horikoshii: beta-NADH + H+ + O2 -> beta-NAD+ + H2O2 [Koh 2009]
Substrates and products in Pyrococcus horikoshii: beta-NADH + H+ + O2 -> beta-NAD+ + H2O2 (the enzyme is specific for beta-NADH. No activity with alpha-NADH, alpha-NADPH, or beta-NADPH) [Koh 2009]
Cofactors in Pyrococcus horikoshii: FAD (FAD-dependent enzyme) [Koh 2009]
KM in Pyrococcus horikoshii: 0.0037 mM for beta-NADH (pH and temperature not specified in the publication) [Koh 2009]
kcat in Pyrococcus horikoshii: 115 s-1 for beta-NADH (pH and temperature not specified in the publication) [Koh 2009]
Specific activity in Pyrococcus horikoshii: 84 µmol/min/mg (pH and temperature not specified in the publication) [Koh 2009]
Subunits in Pyrococcus horikoshii: homotetramer (4 * 22000, SDS-PAGE) [Koh 2009]
Molecular weight in Pyrococcus horikoshii: 22000 Da (4 * 22000, SDS-PAGE) [Koh 2009]; 84000 Da (gel filtration) [Koh 2009]
pH optimum in Pyrococcus horikoshii: 8 [Koh 2009]
pH range in Pyrococcus horikoshii: 6-9.5 (pH 6.0: about 60% of maximal activity, pH 9.5: about 60% of maximal activity) [Koh 2009]
Temperature optimum in Pyrococcus horikoshii: 95 °C [Koh 2009]
Temperature range in Pyrococcus horikoshii: 55-100 °C (55°C: about 60% of maximal activity, 100°C: about 80% of maximal activity) [Koh 2009]
Thermal stability in Pyrococcus horikoshii: 90 °C (half-life: 5 h) [Koh 2009]; 95 °C (half-life: 4 h) [Koh 2009]
Cloning in Pyrococcus horikoshii: overexpressed in Escherichia coli [Koh 2009]
Application in Pyrococcus horikoshii: synthesis (the enzyme is applicable as a biocatalyst for NAD+ recycling) [Koh 2009]
Substrates and products in Pyrococcus furiosus: 2 NADH + H+ + O2 -> NAD+ + 2 H2O (the enzyme produces both H2O and H2O2, It is highly specific for NADH, little or no activity with NADPH. NOX1 produces 23% water and 77% H2O2 as products under the assay conditions given) [Ward 2001]; NADH + H+ + O2 -> NAD+ + H2O2 (the enzyme produces both H2O and H2O2, It is highly specific for NADH, little or no activity with NADPH. NOX1 produces 23% water and 77% H2O2 as products under the assay conditions given) [Ward 2001]
Cofactors in Pyrococcus furiosus: FAD (flavoprotein. FAD remains enzyme-bound at room temperature. At least 82% of the FAD remains in the enzyme-bound form at 75°C. FMN is not able to substitute for FAD in the substrate-level FAD-dependent portion of the reaction. The Km-value for O2 is above 0.11 mM) [Ward 2001]; NADH (the enzyme is highly specific for NADH, little or no activity with NADPH) [Ward 2001]
KM in Pyrococcus furiosus: Km for NADH is below 4 mM, whereas the substrate-level FAD-dependent portion of the activity shows a Km for FAD of 0.044 mM. kcat for the oxidase reaction in the absence of substrate-level FAD is 4.8/s, while kcat for the reaction in the presence of substrate-level FAD is 11.1/s [Ward 2001]
Function in Pyrococcus furiosus: physiological function (although Pyrococcus furiosus is a strict anaerobe, it may tolerate oxygen to some extent. NOX1 may be involved in the response to oxygen at high temperatures) [Ward 2001]
Expression in Pyrococcus furiosus: transcriptional analysis demonstrates that NOX1 is constitutively expressed regardless of the carbon source and a single promoter is identified 25 bp upstream of the nox1 gene by primer extension [Ward 2001]
Subunits in Pyrococcus furiosus: dimer (2 * 50000, SDS-PAGE) [Ward 2001]
Molecular weight in Pyrococcus furiosus: 50000 Da (2 * 50000, SDS-PAGE) [Ward 2001]; 97100 Da (gel filtration) [Ward 2001]
pH optimum in Pyrococcus furiosus: 7.5 (assay at) [Ward 2001]
pH range in Pyrococcus furiosus: 5.5-8.5 (pH 5.5: 73% of maximal activity (50 mM Mes buffer), pH 8.5: 81% of maximal activity (50 mM Mops buffer)) [Ward 2001]
Temperature optimum in Pyrococcus furiosus: 75 °C (assay at) [Ward 2001]
Cloning in Pyrococcus furiosus: expression in Escherichia coli [Ward 2001]
Natural substrates and products in Acidianus ambivalens: NADH + H+ + O2 -> NAD+ + H2O2 [Gomes 1998]
Substrates and products in Acidianus ambivalens: NADH + H+ + O2 -> NAD+ + H2O2 (the enzyme also acts as an NADH:ferredoxin oxidoreductase) [Gomes 1998]
Cofactors in Acidianus ambivalens: FAD (the enzyme is FAD dependent. The activity is 5fold stimulated if the reaction assay contains FAD (0.05 mM). At FAD concentrations above 50 mM the enzyme activity is essentially exogenous flavin independent) [Gomes 1998]; NADH (NADPH can not act as the electron donor) [Gomes 1998]
Metals and ions in Acidianus ambivalens: Mg2+ (12 mM, slight stimulation) [Gomes 1998]
Activators (+) in Acidianus ambivalens: dithiothreitol (5 mM, slight stimulation) [Gomes 1998]
Subunits in Acidianus ambivalens: monomer (1 * 70000, SDS-PAGE) [Gomes 1998]
Molecular weight in Acidianus ambivalens: 70000 Da (1 * 70000, SDS-PAGE) [Gomes 1998]
pH optimum in Acidianus ambivalens: 4.5-5 (the activity decreases with pH in the range pH 4.5 to 9.8) [Gomes 1998]; 6.5 (assay at) [Gomes 1998]
pH range in Acidianus ambivalens: 4.5-9.8 (the activity decreases with pH in the range pH 4.5 to 9.8) [Gomes 1998]
Temperature optimum in Acidianus ambivalens: 30-58 °C (the activity increases with the temperature, as tested from 30°C to 58°C) [Gomes 1998]; 58 °C (assay at) [Gomes 1998]
Substrates and products in Methanocaldococcus jannaschii: 2 NADH + H+ + O2 -> 2 NAD+ + 2 H2O (the enzyme produces both H2O and H2O2. 62% of NADH-derived reducing equivalents are recovered as H2O2 and the rest probably generates H2O. The NADPH oxidase activity is about 5% compared to the activity with NADH) [Case 2009]; NADPH + H+ + O2 -> NAD+ + H2O2 (the enzyme produces both H2O and H2O2. 62% of NADH-derived reducing equivalents are recovered as H2O2 and the rest probably generates H2O. The NADPH oxidase activity is about 5% compared to the activity with NADH) [Case 2009]
Cofactors in Methanocaldococcus jannaschii: FAD (flavoprotein) [Case 2009]; NADH (the NADPH oxidase activity is about 5% compared to the activity with NADH) [Case 2009]
KM in Methanocaldococcus jannaschii: 1.9 mM for O2 (pH 7.0, 83°C) [Case 2009]
Subunits in Methanocaldococcus jannaschii: x * 50000, SDS-PAGE [Case 2009]
Molecular weight in Methanocaldococcus jannaschii: 50000 Da (x * 50000, SDS-PAGE) [Case 2009]; 86000 Da (gel filtration) [Case 2009]
Cloning in Methanocaldococcus jannaschii: expression in Escherichi coli C41 [Case 2009]
Natural substrates and products in Saccharolobus solfataricus: NADH + H+ + O2 -> NAD+ + H2O2 [Masullo 1996]
Substrates and products in Saccharolobus solfataricus: NADH + H+ + O2 -> NAD+ + H2O2 (oxidizes specifically beta-NADH in the presence of molecular oxygen) [Masullo 1996]
Cofactors in Saccharolobus solfataricus: FAD (requires the presence of a flavin cofactor, showing a high specificity for FAD. The enzyme is purified as an FAD-containing protein) [Masullo 1996]
Inhibitors (-) in Saccharolobus solfataricus: Guanidine-HCl [Masullo 1996]; Urea [Masullo 1996]
Subunits in Saccharolobus solfataricus: dimer (2 * 35000) [Masullo 1996]
Molecular weight in Saccharolobus solfataricus: 35000 Da (2 * 35000) [Masullo 1996]
Thermal stability in Saccharolobus solfataricus: 98 °C (half-life: 77 min) [Masullo 1996]
Natural substrates and products in Sulfolobus acidocaldarius: NADH + H+ + O2 -> NAD+ + H2O2 [Masullo 1996]
Substrates and products in Sulfolobus acidocaldarius: NADH + H+ + O2 -> NAD+ + H2O2 (oxidizes specifically beta-NADH in the presence of molecular oxygen) [Masullo 1996]
Cofactors in Sulfolobus acidocaldarius: FAD (requires the presence of a flavin cofactor, showing a high specificity for FAD. The enzyme does not contain a flavin molecule) [Masullo 1996]
Inhibitors (-) in Sulfolobus acidocaldarius: Guanidine-HCl [Masullo 1996]; Urea [Masullo 1996]
Subunits in Sulfolobus acidocaldarius: monomer (1 * 27000) [Masullo 1996]
Molecular weight in Sulfolobus acidocaldarius: 27000 Da (1 * 27000) [Masullo 1996]
Thermal stability in Sulfolobus acidocaldarius: 90 °C (half-life: 180 min) [Masullo 1996]
Natural substrates and products in Streptococcus mutans NCBI 11723: NADH + H+ + O2 -> NAD+ + H2O2 (Streptococcus mutans NCBI 11723 contains two distinct NADH oxidases, a H2O2-forming and a H2O-forming enzyme) [Higuchi 1993]
Substrates and products in Streptococcus mutans NCBI 11723: NADH + H+ + O2 -> NAD+ + H2O2 (the enzyme is highly specific for NADH, no activity with NADPH) [Higuchi 1993]
Natural substrates and products in Pyrococcus horikoshii OT-3: beta-NADH + H+ + O2 -> beta-NAD+ + H2O2 [Koh 2009]
Substrates and products in Pyrococcus horikoshii OT-3: beta-NADH + H+ + O2 -> beta-NAD+ + H2O2 (the enzyme is specific for beta-NADH. No activity with alpha-NADH, alpha-NADPH, or beta-NADPH) [Koh 2009]
Natural substrates and products in Acidianus ambivalens DSM 3772: NADH + H+ + O2 -> NAD+ + H2O2 [Gomes 1998]
Substrates and products in Acidianus ambivalens DSM 3772: NADH + H+ + O2 -> NAD+ + H2O2 (the enzyme also acts as an NADH:ferredoxin oxidoreductase) [Gomes 1998]
Natural substrates and products in Brevibacterium sp. KU1309: NADH + H+ + O2 -> NAD+ + H2O2 (the enzyme is highly specific for NADH, no activity with NADPH) [Hirano 2008]
Substrates and products in Pseudothermotoga hypogea DSM 11164: NADH + H+ + O2 -> NAD+ + H2O2 (the enzyme is highly specific for NADH. No formation of H2O) [Yang 2005]

Enzyme: EC 1.6.3.3: NADH oxidase (H2O2-forming).
Synonyms: AF0395, H202-forming NADH oxidase, H2O2-forming NADH oxidase, H2O2-forming reduced nicotinamide adenine dinucleotide oxidase, MJ0649, MJNox, NADH:O2 oxidoreductase, NOX, Nox-1, NOX1, NoxA-1, NoxA2, NoxB-1, PH0311, PhNOX
BRENDA pathways: non-pathway related
Protein in Archaeoglobus fulgidus: AF_0455 (O29794), AF_0254 (O29985) [Kengen 2003]; AF_0395 (O29852) [Reed 2001]
Names used in Archaeoglobus fulgidus: NoxA-1 [Kengen 2003]; NoxB-1 [Kengen 2003]; AF0395 (assay at) [Reed 2001]; NoxA2 [Reed 2001]
Protein in Streptococcus mutans: nox1 (O66266) [Higuchi 1994, Poole 2000, Higuchi 1993]
Names used in Streptococcus mutans: H2O2-forming NADH oxidase [Higuchi 1994, Poole 2000, Higuchi 1993]; Nox-1 [Higuchi 1994, Poole 2000]; H2O2-forming reduced nicotinamide adenine dinucleotide oxidase [Poole 2000]
Protein in Brevibacterium sp.: studied in [Hirano 2008]
Names used in Brevibacterium sp.: H2O2-forming NADH oxidase [Hirano 2008]; NOX [Hirano 2008]
Protein in Pseudothermotoga hypogea: studied in [Yang 2005]
Protein in Thermotoga maritima: studied in [Yang 2007]
Protein in Pyrococcus horikoshii: PH0311 (O58049) [Koh 2009]
Names used in Pyrococcus horikoshii: PH0311 [Koh 2009]; PhNOX [Koh 2009]
Protein in Pyrococcus furiosus: studied in [Ward 2001]
Names used in Pyrococcus furiosus: NOX1 [Ward 2001]
Protein in Acidianus ambivalens: studied in [Gomes 1998]
Names used in Acidianus ambivalens: NADH:O2 oxidoreductase [Gomes 1998]
Protein in Methanocaldococcus jannaschii: MJ0649 (Q58065) [Case 2009]
Names used in Methanocaldococcus jannaschii: MJ0649 [Case 2009]; MJNox [Case 2009]
Protein in Saccharolobus solfataricus: studied in [Masullo 1996]
Protein in Sulfolobus acidocaldarius: studied in [Masullo 1996]
Protein in Streptococcus mutans NCBI 11723: nox1 (O66266) [Higuchi 1994, Higuchi 1993]
Protein in Pyrococcus horikoshii OT-3: PH0311 (O58049) [Koh 2009]
Protein in Acidianus ambivalens DSM 3772: studied in [Gomes 1998]
Protein in Brevibacterium sp. KU1309: studied in [Hirano 2008]
Protein in Pseudothermotoga hypogea DSM 11164: studied in [Yang 2005]

References:
[Case 2009] Case, C.L.; Rodriguez, J.R.; Mukhopadhyay, B. Characterization of an NADH oxidase of the flavin-dependent disulfide reductase family from Methanocaldococcus jannaschii (2009), Microbiology, 155, 69-79.
[Hirano 2008] Hirano, J.; Miyamoto, K.; Ohta, H. Purification and characterization of thermostable H2O2-forming NADH oxidase from 2-phenylethanol-assimilating Brevibacterium sp. KU1309 (2008), Appl. Microbiol. Biotechnol., 80, 71-78.
[Yang 2005] Yang, X.; Ma, K. Purification and characterization of an NADH oxidase from extremely thermophilic anaerobic bacterium Thermotoga hypogea (2005), Arch. Microbiol., 183, 331-337.
[Higuchi 1994] Higuchi, M.; Shimada, M.; Matsumoto, J.; Yamamoto, Y.; Rhaman, A.; Kamio, Y. Molecular cloning and sequence analysis of the gene encoding the H2O2-forming NADH oxidase from Streptococcus mutans (1994), Biosci. Biotechnol. Biochem., 58, 1603-1607.
[Koh 2009] Koh, J.-U.; Chung, H.-J.; Chang, W.-Y.; Tanokura, M.; Kong, K.-H. Discovery and characterization of a thermostable NADH oxidase from Pyrococcus horikoshii OT3 (2009), Bull. Korean Chem. Soc., 30, 2984-2988.
[Ward 2001] Ward, D.E.; Donnelly, C.J.; Mullendore, M.E.; van der Oost, J.; de Vos W.M.; Crane, E.J. 3rd. The NADH oxidase from Pyrococcus furiosus. Implications for the protection of anaerobic hyperthermophiles against oxidative stress (2001), Eur. J. Biochem., 268, 5816-5823.
[Kengen 2003] Kengen, S.W.; van der Oost, J.; de Vos, W.M. Molecular characterization of H2O2-forming NADH oxidases from Archaeoglobus fulgidus (2003), Eur. J. Biochem., 270, 2885-2994.
[Poole 2000] Poole, L.B.; Higuchi, M.; Shimada, M.; Calzi, M.L.; Kamio, Y. Streptococcus mutans H2O2-forming NADH oxidase is an alkyl hydroperoxide reductase protein (2000), Free Radic. Biol. Med., 28, 108-120.
[Reed 2001] Reed, D.W.; Millstein, J.; Hartzell, P.L. H(2)O(2)-forming NADH oxidase with diaphorase (cytochrome) activity from Archaeoglobus fulgidus (2001), J. Bacteriol., 183, 7007-7016.
[Yang 2007] Yang, X.; Ma, K. Characterization of an exceedingly active NADH oxidase from the anaerobic hyperthermophilic bacterium Thermotoga maritima (2007), J. Bacteriol., 189, 3312-3317.
[Higuchi 1993] Higuchi, M.; Shimada, M.; Yamamoto, Y.; Hayashi, T.; Koga, T.; Kamio, Y. Identification of two distinct NADH oxidases corresponding to H2O2-forming oxidase and H2O-forming oxidase induced in Streptococcus mutans (1993), J. Gen. Microbiol., 139, 2343-2351.
[Gomes 1998] Gomes, C.M.; Teixeira, M. The NADH oxidase from the thermoacidophilic archaea Acidianus ambivalens: isolation and physicochemical characterisation (1998), Biochem. Biophys. Res. Commun., 243, 412-415.
[Masullo 1996] Masullo, M.; Raimo, G.; Dello Russo, A.; Bocchini, V.; Bannister, J.V. Purification and characterization of NADH oxidase from the archaea Sulfolobus acidocaldarius and Sulfolobus solfataricus (1996), Biotechnol. Appl. Biochem., 23, 47-54.